Organism: Vibrio cholerae O1 biovar eltor str. N16961
Source: RegPrecise 3
Regulator type: Transcription factor
Regulation mode: activator (repressor)
Size: 3 genes in 2 operons
Method: comparative genomics reconstruction; positions are relative to the first gene's start codon

Regulated operons:
Operon copA-copG
  Site: ACCTTACCTTAAGGTTAAGGT at -29 (score 5.3)
  copA (VC2215): Copper-translocating P-type ATPase (EC 3.6.3.4)
  copG (VC2216): Predicted metal-binding protein
Operon VCA0262
  Site: ACCTTCCCCTAGGGTAAAACT at -57 (score 4.5)
  VCA0262: Conserved hypothetical protein

Regulon: CueR regulon
Biological process: Copper resistance
Effector: Copper ion, (Cu+)
Regulator family: MerR
Regulator locus tag: VC0974
Regulog: CueR - Vibrionales
